One lipid class (a kind of Ganglioside), from SwissLipids.
SMILES: O[C@H](*)[C@H](CO[*])NC(*)=O

This is Ganglioside GA2.